Organism: Homo sapiens
Source: DisGeNet, disease

Members (5):
1. BRD4, NIPBL, RAD21, SMC1A, SMC3

Category: Cornelia de Lange Syndrome 3